A KEGG ortholog group

[Pathways]
- Regulation of actin cytoskeleton (map04810)

[Functional classification]
- KEGG Orthology (KO) > Brite Hierarchies > Protein families: signaling and cellular processes > Cytoskeleton proteins
- Cytoskeleton proteins > Eukaryotic cytoskeleton proteins > Actin filaments / Microfilaments > Actin-binding proteins > Thymosin

The ortholog described above: thymosin, beta 4
KEGG ortholog K05764
Symbol: TMSB4

[Genes in model organisms]
- Homo sapiens (human): TMSB4X, TMSB4Y
- Mus musculus (house mouse): Tmsb4x
- Rattus norvegicus (rat): Tmsb4xl2, 120094392, 120095326, 120096885, Tmsb4x
- Danio rerio (zebrafish): tmsb, tmsb2, tmsb4x

[References]
- Wodnar-Filipowicz A et al. Cloning and sequence analysis of cDNA for rat spleen thymosin beta 4. Proc Natl Acad Sci U S A 81:2295-7 (1984) PMID:6201851
